RHEA:19201: deoxyguanosine kinase

Enzyme classification: EC 2.7.1.113, deoxyguanosine kinase; EC 2.7.1.145, deoxynucleoside kinase
Equation: 2'-deoxyguanosine + ATP = dGMP + ADP + H(+)
Left side:
- 2'-deoxyguanosine: CHEBI:17172; formula C10H13N5O4, charge 0; SMILES Nc1nc2c(ncn2[C@H]2C[C@H](O)[C@@H](CO)O2)c(=O)[nH]1
- ATP [ATP(4−)]: CHEBI:30616; formula C10H12N5O13P3, charge -4; SMILES Nc1ncnc2c1ncn2[C@@H]1O[C@H](COP(=O)([O-])OP(=O)([O-])OP(=O)([O-])[O-])[C@@H](O)[C@H]1O
Right side:
- dGMP [2'-deoxyguanosine 5'-monophosphate(2−)]: CHEBI:57673; formula C10H12N5O7P, charge -2; SMILES Nc1nc2c(ncn2[C@H]2C[C@H](O)[C@@H](COP(=O)([O-])[O-])O2)c(=O)[nH]1
- ADP [ADP(3−)]: CHEBI:456216; formula C10H12N5O10P2, charge -3; SMILES Nc1ncnc2c1ncn2[C@@H]1O[C@H](COP(=O)([O-])OP(=O)([O-])[O-])[C@@H](O)[C@H]1O
- H(+) [hydron]: CHEBI:15378; formula H, charge 1; SMILES [H+]
Reaction SMILES (left to right): NC1=NC2=C(N=CN2[C@H]2C[C@H](O)[C@@H](CO)O2)C(=O)N1.NC1=NC=NC2=C1N=CN2[C@@H]1O[C@H](COP(=O)([O-])OP(=O)([O-])OP(=O)([O-])[O-])[C@@H](O)[C@H]1O>>NC1=NC2=C(N=CN2[C@H]2C[C@H](O)[C@@H](COP(=O)([O-])[O-])O2)C(=O)N1.NC1=NC=NC2=C1N=CN2[C@@H]1O[C@H](COP(=O)([O-])OP(=O)([O-])[O-])[C@@H](O)[C@H]1O.[H+]
Status: approved, chemically balanced.
Gene Ontology function: GO:0004138 deoxyguanosine kinase activity
Cross-references: MetaCyc DEOXYGUANOSINE-KINASE-RXN; KEGG R01967
Specific form of: a 2'-deoxyribonucleoside + ATP = a 2'-deoxyribonucleoside 5'-phosphate + ADP + H(+) (RHEA:12140)

Enzymes curated in Swiss-Prot (15 proteins, 10 organisms):
- Dictyostelium discoideum (Social amoeba): dgk, Deoxyguanosine kinase (Q54UT2; experimental; PMID:17448496)
- Gallus gallus (Chicken): DCK2, Deoxycytidine kinase 2 (Q5ZJM7; experimental; PMID:27906638); DCK, Deoxycytidine kinase (Q5ZMF3; experimental; PMID:27906638)
- Homo sapiens (Human): DCK, Deoxycytidine kinase (P27707; experimental; PMID:19159229, PMID:1996353); DGUOK, Deoxyguanosine kinase, mitochondrial (Q16854; experimental; PMID:11687801, PMID:17073823, PMID:23043144, PMID:8692979, PMID:8706825)
- Mus musculus (Mouse): Dck, Deoxycytidine kinase (P43346; experimental; PMID:7929097); Dguok, Deoxyguanosine kinase, mitochondrial (Q9QX60; experimental; PMID:10455141)
- Xenopus laevis (African clawed frog): dck.1.L, Deoxycytidine kinase 1 (A0A1L8HV70; experimental; PMID:27906638); dck.2, Deoxycytidine kinase 2 (Q6DD33; experimental; PMID:27906638); dguok, Deoxyguanosine kinase, mitochondrial (Q6GPW6; experimental; PMID:27906638)
- Bacillus subtilis (strain 168): dgk, Deoxyguanosine kinase (P37530)
- Bos taurus (Bovine): DCK, Deoxycytidine kinase (Q3MHR2; by similarity)
- Lactobacillus acidophilus (strain ATCC 700396 / NCK56 / N2 / NCFM): LBA1950, Deoxyguanosine kinase (P0C1G0)
- Lactobacillus johnsonii (strain CNCM I-12250 / La1 / NCC 533): LJ_1825, Deoxyguanosine kinase (Q74HC2)
- Rattus norvegicus (Rat): Dck, Deoxycytidine kinase (P48769; by similarity)

Literature: PMID:8706825, PMID:11078735, PMID:17448496
